Complex: SOSS1 complex
Organism: Mus musculus
Complex Portal accession: CPX-613
Also called: INTS3-NABP2-C9orf80 complex; INTS3-NABP2-SSBIP1 complex; SOSSA-SOSSB1-SOSSC complex
Assembly: Heterotrimer

A double-stranded DNA break repair complex that senses single-stranded DNA (ssDNA) and promotes repair of DNA double-strand breaks (DSBs). The binding affinity for ssDNA becomes more significant the longer the ssDNA fragment is. Influences diverse endpoints in the cellular DNA damage response including cell-cycle checkpoint activation (G2/M), homologous recombination-dependent repair of DSBs, ATM-dependent signaling pathways and maintenance of genomic stability. The SOSSA (Int3) subunit promotes nuclear localization of the complex.

Properties: SOSSB1 binds to the ssDNA through a surface that is distinct from the SOSSA binding interface.

Gene Ontology: nucleus (GO:0005634); double-strand break repair via homologous recombination (GO:0000724); single-stranded DNA binding (GO:0003697); mitotic G2/M transition checkpoint (GO:0044818); SOSS complex (GO:0070876)

Components:
- Inip (SOSS complex subunit C, UniProt Q3TXT3), 1 copy
- Ints3 (Integrator complex subunit 3, UniProt Q7TPD0), 1 copy
- Nabp2 (SOSS complex subunit B1, UniProt Q8R2Y9), 1 copy

Evidence: biological system reconstruction evidence based on orthology evidence used in manual assertion (ECO:0005544)
References: PMID 24630995, PMID 19683501, PMID 19605351